N-(3-nitratopivaloyl)cysteine ethyl ester
Homo sapiens, Comparative Toxicogenomics Database, MeSH C083079

N-(3-nitratopivaloyl)cysteine ethyl ester results in decreased expression of protein:
- CD74, ICAM1, SELE (PMID 11046123)
